Conservation and divergence: Regulatory networks underlying reproductive branching in rice and maize
Conservation and divergence: Regulatory networks underlying reproductive branching in rice and maize. Yanfang Du, et al. J Adv Res. 2022 Nov;41:179-190. PMC9637487, F5

Conserved networks regulating axillary meristem conversion in panicles of maize and rice. The inflorescence branching pattern is determined by meristem size, bud initiation, and outgrowth. The upper and lower panels show the conserved or stage-specific regulators that affect meristem transition in maize and rice, respectively; and the details are provided in the text. The miR156/SPLs network regulating BM-SM formation, and the miR172 targeting ethylene response factors IDS1 or IDS1 and SID1 or SNB pathway are highly conserved in maize and rice. However, OsFD1/14–3-3-centered florigen activation complex or florigen repression complex determining the vegetative-to-reproductive transition and RAMOSA pathway controlling SPM-SM conversion are specific in maize and rice. Importantly, auxins, transported basipetally inhibit the outgrowth of axillary buds, while cytokinins (CKs) and strigolactones (SLs) transported in the opposite direction, promote and limit the outgrowth by mitigating polar auxin transport in AMs, respectively. Genes mentioned above are also listed in Supplementary .

Candidate Homo sapiens genes, from OCR of the figure and alias matching: LAX1
